Ceramide-2 Phytosphingosine:n-C24:0) (cpd15224) in ModelSEED biochemistry

formula C42H85NO4, charge 0, mass 667.0

Synonyms: Ceramide-2 (Phytosphingosine:n-C24:0)

BiGG cer2_24

Formed in:
- Phytosphingosine + Lignoceroyl-CoA <=> CoA + H+ + Ceramide-2 Phytosphingosine:n-C24:0) (rxn09603)
- NADPH + O2 + H+ + Ceramide-1 Sphinganine:n-C24:0) <=> H2O + NADP + Ceramide-2 Phytosphingosine:n-C24:0) (rxn09609)
- Ceramide-2 Phytosphingosine:n-C24:0) [inside] <=> Ceramide-2 Phytosphingosine:n-C24:0) [outside] (rxn13237)
- H2O + 0.01 Inositol phosphorylceramide, ceramide-2 (24C), yeast-specific <=> H+ + Inositol 1-phosphate + Ceramide-2 Phytosphingosine:n-C24:0) (rxn13328)
- H2O + 0.01 mannose-(inositol-P)2-ceramide, ceramide-2 (24C), yeast-specific <=> H+ + Ceramide-2 Phytosphingosine:n-C24:0) + Mannose-(inositol-P)2 (rxn13349)
- H2O + 0.01 mannose-inositol phosphorylceramide, ceramide-2 (24C), yeast-specific <=> H+ + Ceramide-2 Phytosphingosine:n-C24:0) + mannose-1D-myo-Inositol 1-phosphate (rxn13355)
- Phytosphingosine + tetracosanoyl-CoA  (n-C24:0CoA) <=> CoA + H+ + Ceramide-2 Phytosphingosine:n-C24:0) (rxn39072)
Consumed in:
- 0.01 1-Phosphatidyl-myo-inositol + Ceramide-2 Phytosphingosine:n-C24:0) <=> 0.01 1,2-Diacylglycerol, yeast-specific + 0.01 Inositol phosphorylceramide, ceramide-2 (24C), yeast-specific (rxn09597)
- NADPH + O2 + H+ + Ceramide-2 Phytosphingosine:n-C24:0) <=> H2O + NADP + Ceramide-3 Phytosphingosine:n-C24:0OH) (rxn09601)